[thyroglobulin]-3,5-diiodo-L-tyrosine (Thyroglobulin, TG, UniProt P01266)

Organism: Homo sapiens
Cofactors: 3,5-Diiodo-L-tyrosine

Function
Precursor of the iodinated thyroid hormones thyroxine (T4) and triiodothyronine (T3).

Reactions it takes part in
[thyroglobulin]-3-iodo-L-tyrosine + Iodide + Hydrogen peroxide => [thyroglobulin]-3,5-diiodo-L-tyrosine + 2 Water; catalysed by Thyroid peroxidase
2 [thyroglobulin]-3,5-diiodo-L-tyrosine + Hydrogen peroxide => [thyroglobulin]-3,5,3'-triiodo-L-thyronine + [thyroglobulin]-aminoacrylate + 2 Water; catalysed by Thyroid peroxidase